BioModels MODEL2305010001: Patel2023 - miRNA-199a/b-5p regionation of chondrogenesis - enchanced

From a previous microarray study we developed a small chondrogenesis model. We performed qPCR and measured how knockdown of miR-199a-5p or miR-199b-5p could modulate chondrogenesis. Several experiments were used to determine the parameters of this model. We utilised parameter scan and manual sliding to refine the model. Within are two models - an initial model which only comprises of genes which we have data for, and an enhanced model which expands of the initial model to make more predictions - e.g. how miR-140-5p is indirectly regulated by miR-199a-5p and miR-199b-5p.

Compartments: Chondrocyte (size 1); ECM (size 1)

Species
- SRC: in Chondrocyte; initial 1000
- MIR199b_5p: in Chondrocyte; initial 5.42346
- CAV1: symbol Cav1; in Chondrocyte; initial 13.2114
- TGFB3: in Chondrocyte; initial 10000
- HP199b: in Chondrocyte; initial 0
- SOX9mRNA: symbol Sox9mRNA; in Chondrocyte; initial 8.7604
- ACAN: symbol Acan; in Chondrocyte; initial 6.2571
- COL2A1: symbol Col2a1; in Chondrocyte; initial 6.40998
- MIR199a_5p: in Chondrocyte; initial 10.5401
- MIR140_5p: in Chondrocyte; initial 6.55829
- HP199a: in Chondrocyte; initial 0
- SOX9Protein: in Chondrocyte; initial 1
- SOX9PhosphoProtein: in Chondrocyte; initial 0
- GAG: in ECM; initial 1
- FZD6: in Chondrocyte; initial 8.69268
- ITGA3: in Chondrocyte; initial 8.92588
- OtherTargets: in Chondrocyte; initial 25
- OtherTargetsRegulators: in Chondrocyte; initial 1000

Reactions
1. MIR199b_5p_Input: (nothing) => MIR199b_5p
   rate = Chondrocyte * Constant_flux__irreversible(v)
   with v = 3.58883
2. MIR199b_5p_Output: MIR199b_5p => (nothing)
   rate = Chondrocyte * k1 * MIR199b_5p
   with k1 = 0.390537
3. CAV1_Input_SRC: (nothing) => CAV1
   modifier: SRC (raises the rate)
   rate = Chondrocyte * CAV1_Input_test2(V, k1, SRC, Kms, Kas, Kac)
   with V = 45.8499, k1 = 9804.52, Kms = 30.8405, Kas = 4.13602, Kac = 0.0001
4. CAV1_Output: CAV1 => (nothing)
   rate = Chondrocyte * k1 * Cav1
   with k1 = 0.205764
5. CAV1_Output_MIR199b_5p: CAV1 => (nothing)
   modifier: MIR199b_5p (raises the rate)
   rate = Chondrocyte * CAV1_miRNA_output(V, Cav1, Km, MIR199b_5p, Ki)
   with V = 6.03811, Km = 0.0995802, Ki = 0.0570318
6. SRC_Output: SRC => (nothing)
   rate = Chondrocyte * k1 * SRC
   with k1 = 1.40703
7. SRC_Input: (nothing) => SRC
   modifier: TGFB3 (raises the rate)
   rate = Chondrocyte * SRC_Input_0(TGFB3, k1)
   with k1 = 0.993119
8. MIR199b_5p_Output_HP199b: MIR199b_5p => (nothing)
   modifier: HP199b (raises the rate)
   rate = Chondrocyte * MIR199b_5p_Output_HPCON(k1, HP199b, MIR199b_5p, k2)
   with k1 = 1.0042, k2 = 0.123659
9. SOX9mRNA_Output_Cav1: SOX9mRNA => (nothing)
   modifier: CAV1 (raises the rate)
   rate = Chondrocyte * Sox9mRNA_Output_Cav1_0(k1, Cav1, Sox9mRNA)
   with k1 = 189.53
10. ACAN_Input_SOX9PhosphoProtein: (nothing) => ACAN
   modifier: SOX9PhosphoProtein (raises the rate)
   rate = Chondrocyte * Acan_Input3(V, SOX9PhosphoProtein, k1)
   with V = 92.045, k1 = 1.19124
11. ACAN_Output: ACAN => (nothing)
   rate = Chondrocyte * k1 * Acan
   with k1 = 3.61152
12. COL2A1_Input_SOX9PhosphoProtein: (nothing) => COL2A1
   modifier: SOX9PhosphoProtein (raises the rate)
   rate = Chondrocyte * Acan_Input3(V, SOX9PhosphoProtein, k1)
   with V = 94.6237, k1 = 1
13. COL2A1_Output: COL2A1 => (nothing)
   rate = Chondrocyte * k1 * Col2a1
   with k1 = 3.00524
14. MIR199a_5p_Input: (nothing) => MIR199a_5p
   rate = Chondrocyte * Constant_flux__irreversible(v)
   with v = 13.306
15. MIR199a_5p_Output: MIR199a_5p => (nothing)
   rate = Chondrocyte * k1 * MIR199a_5p
   with k1 = 1.14091
16. CAV1_Output_MIR199a_5p: CAV1 => (nothing)
   modifier: MIR199a_5p (raises the rate)
   rate = Chondrocyte * CAV1_miRNA_output(V, Cav1, Km, MIR199a_5p, Ki)
   with V = 3.28337, Km = 0.0972183, Ki = 0.135178
17. SOX9mRNA_Output: SOX9mRNA => (nothing)
   rate = Chondrocyte * k1 * Sox9mRNA
   with k1 = 2
18. SOX9mRNA_Input_CAV1: (nothing) => SOX9mRNA
   modifier: CAV1 (raises the rate)
   rate = Chondrocyte * Sox9_Input(k1, Cav1)
   with k1 = 55.8509
19. SOX9mRNA_Input_TGFB3: (nothing) => SOX9mRNA
   modifier: TGFB3 (raises the rate)
   rate = Chondrocyte * Sox9_Input(k1, TGFB3)
   with k1 = 7.05686
20. MIR140_5P_Input: (nothing) => MIR140_5p
   modifier: SOX9PhosphoProtein (raises the rate)
   rate = Chondrocyte * miRNA140_455(SOX9PhosphoProtein, k1)
   with k1 = 6.08453
21. MIR140_5P_Output: MIR140_5p => (nothing)
   rate = Chondrocyte * k1 * MIR140_5p
   with k1 = 0.375819
22. TGFB3_Input: (nothing) => TGFB3
   rate = Chondrocyte * Constant_flux__irreversible(v)
   with v = 1.84759
23. TGFB3_Output: TGFB3 => (nothing)
   rate = Chondrocyte * k1 * TGFB3
   with k1 = 0.00474858
24. MIR199a_5p_Output_HP199a: MIR199a_5p => (nothing)
   modifier: HP199a (raises the rate)
   rate = Chondrocyte * MIR199b_5p_Output_HPCON(k1, HP199a, MIR199a_5p, k2)
   with k1 = 5.75575, k2 = 0.141442
25. SOX9mRNA_Input_MIR140_5p: (nothing) => SOX9mRNA
   modifier: MIR140_5p (raises the rate)
   rate = Chondrocyte * Sox9_Input(k1, MIR140_5p)
   with k1 = 49.9254
26. SOX9Protein_Input_Sox9mRNA: (nothing) => SOX9Protein
   modifier: SOX9mRNA (raises the rate)
   rate = Chondrocyte * Sox9_Input(k1, Sox9mRNA)
   with k1 = 1885.8
27. SOX9Protein_Output: SOX9Protein => (nothing)
   rate = Chondrocyte * k1 * SOX9Protein
   with k1 = 198
28. SOX9PhosphoProtein_Output: SOX9PhosphoProtein => (nothing)
   rate = Chondrocyte * k1 * SOX9PhosphoProtein
   with k1 = 134.104
29. GAG_Output: GAG => (nothing)
   rate = ECM * k1 * GAG
   with k1 = 0.179862
30. GAG_Input_COL2A1: (nothing) => GAG
   modifier: COL2A1 (raises the rate)
   rate = Acan_Input3(V, Col2a1, k1)
   with V = 0.179155, k1 = 89.3244
31. GAG_Input_ACAN: (nothing) => GAG
   modifier: ACAN (raises the rate)
   rate = Acan_Input3(V, Acan, k1)
   with V = 4.70977, k1 = 1
32. GAG_Input_MIR140_5p: (nothing) => GAG
   modifier: MIR140_5p (raises the rate)
   rate = Acan_Input3(V, MIR140_5p, k1)
   with V = 3.96991, k1 = 5
33. SOX9PhosphoProtein_Input_SOX9Protein: SOX9Protein => SOX9PhosphoProtein
   rate = Chondrocyte * k1 * SOX9Protein
   with k1 = 0.984725
34. SOX9Protein_Input_SOX9PhosphoProtein: SOX9PhosphoProtein => SOX9Protein
   rate = Chondrocyte * k1 * SOX9PhosphoProtein
   with k1 = 0.0787612
35. SOX9PhosphoProtein_Input_SOX9Protein_Cav1: SOX9Protein => SOX9PhosphoProtein
   modifier: CAV1 (raises the rate)
   rate = Chondrocyte * Mixed_activation__irrev(SOX9Protein, Cav1, Kms, V, Kas, Kac)
   with Kms = 0.442916, V = 9.9, Kas = 0.310444, Kac = 0.188935
36. FZD6_input: (nothing) => FZD6
   rate = Chondrocyte * Constant_flux__irreversible(v)
   with v = 133.465
37. FZD6_Output: FZD6 => (nothing)
   rate = Chondrocyte * k1 * FZD6
   with k1 = 1.00688
38. FZD6_Output_MIR199a_5p: FZD6 => (nothing)
   modifier: MIR199a_5p (raises the rate)
   rate = Chondrocyte * CAV1_miRNA_output(V, FZD6, Km, MIR199a_5p, Ki)
   with V = 8.96765, Km = 0.088308, Ki = 0.088308
39. FZD6_Output_MIR199b_5p: FZD6 => (nothing)
   modifier: MIR199b_5p (raises the rate)
   rate = Chondrocyte * CAV1_miRNA_output(V, FZD6, Km, MIR199b_5p, Ki)
   with V = 13.9484, Km = 0.11324, Ki = 0.0933254
40. SOX9mRNA_Output_FZD6: SOX9mRNA => (nothing)
   modifier: FZD6 (raises the rate)
   rate = Chondrocyte * Sox9mRNA_Output_Cav1_0(k1, FZD6, Sox9mRNA)
   with k1 = 321.599
41. FZD6_Output_MIR140_5p: FZD6 => (nothing)
   modifier: MIR140_5p (raises the rate)
   rate = Chondrocyte * CAV1_miRNA_output(V, FZD6, Km, MIR140_5p, Ki)
   with V = 11.4312, Km = 0.219786, Ki = 0.123027
42. ITGA3_Input: (nothing) => ITGA3
   rate = Chondrocyte * Constant_flux__irreversible(v)
   with v = 38.634
43. ITGA3_Output: ITGA3 => (nothing)
   rate = Chondrocyte * k1 * ITGA3
   with k1 = 0.981446
44. ITGA3_Output_MIR199a_5p: ITGA3 => (nothing)
   modifier: MIR199a_5p (raises the rate)
   rate = Chondrocyte * CAV1_miRNA_output(V, ITGA3, Km, MIR199a_5p, Ki)
   with V = 3.44153, Km = 0.0933254, Ki = 0.126155
45. ITGA3_Output_MIR199b_5p: ITGA3 => (nothing)
   modifier: MIR199b_5p (raises the rate)
   rate = Chondrocyte * CAV1_miRNA_output(V, ITGA3, Km, MIR199b_5p, Ki)
   with V = 5.80619, Km = 0.106702, Ki = 0.0594452
46. SOX9mRNA_Output_ITGA3: SOX9mRNA => (nothing)
   modifier: ITGA3 (raises the rate)
   rate = Chondrocyte * Sox9mRNA_Output_Cav1_0(k1, ITGA3, Sox9mRNA)
   with k1 = 150.335
47. OtherTargets_Input_OtherTargetsRegulators: (nothing) => OtherTargets
   modifier: OtherTargetsRegulators (raises the rate)
   rate = Chondrocyte * CAV1_Input_test2(V, k1, OtherTargetsRegulators, Kms, Kas, Kac)
   with V = 300.395, k1 = 155.429, Kms = 0.818707, Kas = 0.0218656, Kac = 0.00928804
48. OtherTargets_Output: OtherTargets => (nothing)
   rate = Chondrocyte * k1 * OtherTargets
   with k1 = 0.931438
49. OtherTargets_Output_MIR199a_5p: OtherTargets => (nothing)
   modifier: MIR199a_5p (raises the rate)
   rate = Chondrocyte * CAV1_miRNA_output(V, OtherTargets, Km, MIR199a_5p, Ki)
   with V = 18.2453, Km = 0.0969205, Ki = 0.10291
50. OtherTargets_Output_MIR199b_5p: OtherTargets => (nothing)
   modifier: MIR199b_5p (raises the rate)
   rate = Chondrocyte * CAV1_miRNA_output(V, OtherTargets, Km, MIR199b_5p, Ki)
   with V = 32.0764, Km = 0.0949921, Ki = 0.104989
51. OtherTargetsRegulators_Input: (nothing) => OtherTargetsRegulators
   rate = Chondrocyte * Constant_flux__irreversible(v)
   with v = 0.0983995
52. OtherTargetsRegulators_Output: OtherTargetsRegulators => (nothing)
   rate = Chondrocyte * k1 * OtherTargetsRegulators
   with k1 = 8.65253
53. SOX9mRNA_Output_OtherTargets: SOX9mRNA => (nothing)
   modifier: OtherTargets (raises the rate)
   rate = Chondrocyte * Sox9mRNA_Output_Cav1_0(k1, OtherTargets, Sox9mRNA)
   with k1 = 56.7948

Functions
- Constant_flux__irreversible(v) = v
- Mixed_activation__irrev(substrate, Activator, Kms, V, Kas, Kac) = V * substrate * Activator / (Kms * (Kas + Activator) + substrate * (Kac + Activator))
- Sox9mRNA_Output_Cav1_0(k1, M, S) = S * k1 * M
- MIR199b_5p_Output_HPCON(k1, M, S, k2) = k1 * S / k2 * M
- CAV1_Input_test2(V, k1, Activator, Kms, Kas, Kac) = V * k1 * Activator / (Kms * (Kas + Activator) + k1 * (Kac + Activator))
- Acan_Input3(V, M, k1) = V * M / (1 + k1 / M)
- SRC_Input_0(M, k1) = M / 100 * k1
- miRNA140_455(M, k1) = k1 * M
- CAV1_miRNA_output(V, S, Km, M, Ki) = V * S / (Km + S + Km * M / Ki) * M
- Sox9_Input(k1, M) = k1 * M

Parameters
miR199a_amount = 1 mmol/ml; miR199b_amount = 1 mmol/ml

Events
- HP199b_activity: when time < 4.5, set HP199b = 1
- HP199b_inactivity: when time = 4.5, set HP199b = 0
- HP199a_activity: when time < 4.5, set HP199a = 1
- HP199a_inactivity: when time = 4.5, set HP199a = 0